mapenterol
Mus musculus, Comparative Toxicogenomics Database, MeSH C583264

Mapenterol results in increased expression of mRNA:
- Nr4a3, Ppargc1a, Sik1 (PMID 34601065)
